Text mining of the figure suggests these Homo sapiens genes: SAV1, CTNNB1, MST1, TAOK1, LATS1, LATS2, STK38L, MIR1825, PFN2, MICAL3, TWF1, TMSB4X, CFL2, CSRP3, AMOTL1, CDH2, FAT4

Caption: Effect of miRNAs on the Hippo pathway and the actin cytoskeleton. The cardiomyocyte cell cycle is controlled by the YAP transcription co-factor, which, when de-phosphorylated, translocates to the nucleus and interacts with the TEAD family of transcription factor to drive expression of pro-proliferative genes. YAP phosphorylation is controlled by various protein kinases, including TAOK1, STK38L, LATS, and MST1. These are targeted by different pro-proliferative miRNAs (in green). Proliferation is also linked to the cardiomyocyte actin cytoskeleton, which connects to cell-membrane dystrophin glycoprotein complex (DGC) and cell-to-cell junctions. Different pro-proliferative miRNAs regulate the rate of polymerized vs. globular actin (F- and G-actin, respectively) by targeting one or more of the cellular factors controlling the rate of actin polymerization (including Twinfilin, TWF, Profilin, PFN2, thymosin-b4, TMSB4X and Cofilin2, and CFL2). For further description, cf. text and references therein.
Paper: Non-coding RNA therapeutics for cardiac regeneration. Luca Braga, et al. Cardiovasc Res. 2021 Mar 1;117(3):674-693. PMC7898953, F5
Pathway figure: Effect of miRNAs on the Hippo pathway and the actin cytoskeleton
